Text mining of the figure suggests these Homo sapiens genes: PDK1, PTEN, RHEB, TSC2, MLST8, RICTOR, MTOR, DEPTOR

Caption: Schematic diagram of the TSC1/2 signaling pathway (by Figdraw). TSC genes is localized in the cytoplasm and serves as a critical molecular hub that integrates the PI3K-Akt and mTOR signaling pathways. During cellular regulation, growth factors, such as insulin, activate PI3K, PI3K then phosphorylates PIP2 to PIP3. PIP3 phosphorylates and activates Akt through the intermediary action of the kinase PDK1. PI3K activity is negatively modulated by PTEN, a phosphatase that dephosphorylates PIP3 to PIP2. Akt regulates the function of TSC by phosphorylating multiple sites on the TSC2 subunit, thereby inhibiting its suppressive effect on mTORC1. Additionally, TSC negatively regulates mTORC1 by inhibiting Rheb, an activator of mTORC1. AMPK activates the TSC, thereby enhancing its inhibitory effect on mTOR. Upon binding to GTP, Rheb triggers mTORC1 activation, which initiates a series of phosphorylation reactions. This leads to p70S6K activation and 4EBP1 phosphorylation, promoting protein synthesis and cell proliferation. PI3K: Phosphoinositide 3-kinase; PIP2: Phosphatidylinositol (4,5)-bisphosphate; PIP3: Phosphatidylinositol (3,4)-bisphosphate; PTEN: Phosphatase and tensin homolog; PDK1: Pyruvate dehydrogenase kinase 1; Akt: Protein kinase B; Rheb: Ras homolog enriched in brain; GDP: Guanosine diphosphate; GTP: Guanosine triphosphate; AMPK: AMP-activated Protein Kinase; TSC1/TSC2: Tuberous sclerosis complex 1/2; mTORC1/2: Mechanistic target of rapamycin complex 1/2; 4EBP1: Eukaryotic initiation factor 4E-binding protein 1; S6K: Ribosomal S6 kinase; 70S6K: 70 kDa ribosomal S6 kinase; P: Phosphorylation
Paper: The role and mechanism of TSC in kidney diseases: a literature review. Qiulin Luo, et al. BMC Nephrol. 2025;26(NA). PMC12210502, F2
Pathway figure: TSC1/2 signaling pathway (by Figdraw)
